Compound: (-)-Menthyl acetate
KEGG compound C09870
Also called: l-Menthyl acetate; Menthyl acetate

[Properties]
* Formula: C12H22O2
* Exact mass: 198.1620
* Mol weight: 198.30

[Reactions]
* Acetyl-CoA + (-)-Menthol <=> CoA + (-)-Menthyl acetate (R08530, EC 2.3.1.69)

[Classification]
* Phytochemical compounds > Terpenoids > Monoterpenoids (C10) > Cyclic monoterpenes

[Cross-references]
* CAS: 2623-23-6
* PubChem: 12056
* ChEBI: 104
* KNApSAcK: C00000850
* J-GLOBAL: J71.002D
